MNXR193553: reaction in the MetaNetX namespace

Reaction: dTDP-beta-L-rhamnose (MNXM1106112) + beta-D-Gal-(1->3)-alpha-D-GalNAc-PP-Und (MNXM148965) = alpha-L-Rha-(1->4)-beta-D-Gal-(1->3)-alpha-D-GalNAc-PP-Und (MNXM1132629) + dTDP (MNXM152) + H(+) (MNXM1)
Mass and charge balanced.
Compounds:
- dTDP-beta-L-rhamnose (MNXM1106112; chebi:57510), C16H24N2O15P2, charge -2, SMILES CC1=CN([C@H]2C[C@H](O)[C@@H](COP(=O)([O-])OP(=O)([O-])O[C@H]3O[C@@H](C)[C@H](O)[C@@H](O)[C@H]3O)O2)C(=O)NC1=O
- beta-D-Gal-(1->3)-alpha-D-GalNAc-PP-Und (MNXM148965; metacycM:CPD-16883), C69H113NO17P2, charge -2, SMILES CC(=O)N[C@H]1[C@@H](OP(=O)([O-])OP(=O)([O-])OC/C=C(/C)CC/C=C(/C)CC/C=C(/C)CC/C=C(/C)CC/C=C(/C)CC/C=C(/C)CC/C=C(/C)CC/C=C(/C)CC/C=C(\C)CC/C=C(\C)CCC=C(C)C)O[C@H](CO)[C@H](O)[C@@H]1O[C@@H]1O[C@H](CO)[C@H](O)[C@H](O)[C@H]1O
- alpha-L-Rha-(1->4)-beta-D-Gal-(1->3)-alpha-D-GalNAc-PP-Und (MNXM1132629; metacycM:CPD-23902), C75H123NO21P2, charge -2, SMILES CC(=O)N[C@H]1[C@@H](OP(=O)([O-])OP(=O)([O-])OC/C=C(/C)CC/C=C(/C)CC/C=C(/C)CC/C=C(/C)CC/C=C(/C)CC/C=C(/C)CC/C=C(/C)CC/C=C(/C)CC/C=C(\C)CC/C=C(\C)CCC=C(C)C)O[C@H](CO)[C@H](O)[C@@H]1O[C@@H]1O[C@H](CO)[C@H](O[C@@H]2O[C@@H](C)[C@H](O)[C@@H](O)[C@H]2O)[C@H](O)[C@H]1O
- dTDP (MNXM152; chebi:58369), C10H13N2O11P2, charge -3, SMILES CC1=CN([C@H]2C[C@H](O)[C@@H](COP(=O)([O-])OP(=O)([O-])[O-])O2)C(=O)NC1=O
- H(+) (MNXM1; mnx:PROTON), H, charge 1, SMILES [H+]
EC numbers: 2.4.1

The same reaction in each source database:
- MetaCyc RXN-21944: dTDP-beta-L-rhamnose + beta-D-Gal-(1->3)-alpha-D-GalNAc-PP-Und => dTDP + alpha-L-Rha-(1->4)-beta-D-Gal-(1->3)-alpha-D-GalNAc-PP-Und + H+
